Reaction: [amino-group carrier protein]-C-terminal-N-(1-carboxy-5-phosphooxy-5-oxopentan-1-yl)-L-glutamine + NADPH = [amino-group carrier protein]-C-terminal-N-(1-carboxy-5-oxopentan-1-yl)-L-glutamine + NADP(+) + phosphate
Not balanced or not checked.
Compounds:
- [amino-group carrier protein]-C-terminal-N-(1-carboxy-5-phosphooxy-5-oxopentan-1-yl)-L-glutamine (MNXM1091297; rheaG:9712)
- NADPH (MNXM738702; chebi:57783), C21H26N7O17P3, charge -4, SMILES NC(=O)C1=CN([C@@H]2O[C@H](COP(=O)([O-])OP(=O)([O-])OC[C@H]3O[C@@H](N4C=NC5=C4N=CN=C5N)[C@H](OP(=O)([O-])[O-])[C@@H]3O)[C@@H](O)[C@H]2O)C=CC1
- [amino-group carrier protein]-C-terminal-N-(1-carboxy-5-oxopentan-1-yl)-L-glutamine (MNXM1091299; rheaG:9714)
- NADP(+) (MNXM5; chebi:58349), C21H25N7O17P3, charge -3, SMILES NC(=O)C1=CC=C[N+]([C@@H]2O[C@H](COP(=O)([O-])OP(=O)([O-])OC[C@H]3O[C@@H](N4C=NC5=C4N=CN=C5N)[C@H](OP(=O)([O-])[O-])[C@@H]3O)[C@@H](O)[C@H]2O)=C1
- phosphate (MNXM9; chebi:43474), HO4P, charge -2, SMILES [H]OP(=O)([O-])[O-]

The same reaction in each source database:
- Rhea: [amino-group carrier protein]-C-terminal-N-(1-carboxy-5-oxopentan-1-yl)-L-glutamine + phosphate + NADP(+) = [amino-group carrier protein]-C-terminal-N-(1-carboxy-5-phosphooxy-5-oxopentan-1-yl)-L-glutamine + NADPH + H(+)

Names: [amino-group carrier protein]-6-phospho-L-2-aminoadipate reductase
EC numbers: 1.2.1.103 ([amino-group carrier protein]-6-phospho-L-2-aminoadipate reductase)
Source identifiers: Rhea 41948
MetaNetX MNXR168094
